Malonyl-CoA biosynthesis in Crucihimalaya wallichii (Rock-cress) (Arabidopsis campestris)

Class: Lipid metabolism

Sub-pathway: malonyl-CoA from acetyl-CoA
Step 1 of 1: Acetyl-coenzyme A carboxylase carboxyl transferase subunit beta, chloroplastic, gene accD, UniProt A4QKU0, EC 2.1.3.15
  N(6)-carboxybiotinyl-L-lysyl-[protein] + acetyl-CoA = N(6)-biotinyl-L-lysyl-[protein] + malonyl-CoA [RHEA:54728]
  Cofactors: Zn(2+)
  Location: Plastid, chloroplast stroma
  Function: Component of the acetyl coenzyme A carboxylase (ACC) complex. Biotin carboxylase (BC) catalyzes the carboxylation of biotin on its carrier protein (BCCP) and then the CO(2) group is transferred by the transcarboxylase to acetyl-CoA to form malonyl-CoA.
  Evidence for the pathway: by sequence model
